L-lysine biosynthesis via DAP pathway in Paraburkholderia phymatum (strain DSM 17167 / CIP 108236 / LMG 21445 / STM815) (Burkholderia phymatum)

Class: Amino-acid biosynthesis

Sub-pathway: (S)-tetrahydrodipicolinate from L-aspartate
Step 4 of 4: 4-hydroxy-tetrahydrodipicolinate reductase, gene dapB (Bphy_2591), UniProt B2JGX9, EC 1.17.1.8
  (S)-2,3,4,5-tetrahydrodipicolinate + NAD(+) + H2O = (2S,4S)-4-hydroxy-2,3,4,5-tetrahydrodipicolinate + NADH + H(+) [RHEA:35323]
  (S)-2,3,4,5-tetrahydrodipicolinate + NADP(+) + H2O = (2S,4S)-4-hydroxy-2,3,4,5-tetrahydrodipicolinate + NADPH + H(+) [RHEA:35331]
  Location: Cytoplasm
  Evidence for the pathway: by sequence model

Sub-pathway: LL-2,6-diaminopimelate from (S)-tetrahydrodipicolinate (succinylase route)
Step 1 of 3: 2,3,4,5-tetrahydropyridine-2,6-dicarboxylate N-succinyltransferase, gene dapD (Bphy_1349), UniProt B2JID7, EC 2.3.1.117
  (S)-2,3,4,5-tetrahydrodipicolinate + succinyl-CoA + H2O = (S)-2-succinylamino-6-oxoheptanedioate + CoA [RHEA:17325]
  Location: Cytoplasm
  Evidence for the pathway: by sequence model
Step 3 of 3: Succinyl-diaminopimelate desuccinylase, gene dapE (Bphy_1351), UniProt B2JID9, EC 3.5.1.18
  N-succinyl-(2S,6S)-2,6-diaminopimelate + H2O = (2S,6S)-2,6-diaminopimelate + succinate [RHEA:22608]
  Cofactors: Zn(2+), Co(2+)
  Function: Catalyzes the hydrolysis of N-succinyl-L,L-diaminopimelic acid (SDAP), forming succinate and LL-2,6-diaminopimelate (DAP), an intermediate involved in the bacterial biosynthesis of lysine and meso-diaminopimelic acid, an essential component of bacterial cell walls.
  Evidence for the pathway: by sequence model

Sub-pathway: DL-2,6-diaminopimelate from LL-2,6-diaminopimelate
Step 1 of 1: Diaminopimelate epimerase, gene dapF (Bphy_0076), UniProt B2JJY4, EC 5.1.1.7
  (2S,6S)-2,6-diaminopimelate = meso-2,6-diaminopimelate [RHEA:15393]
  Location: Cytoplasm
  Evidence for the pathway: by sequence model
